cypermethrin
Xenopus laevis, Comparative Toxicogenomics Database, MeSH C017160

Cypermethrin results in increased expression of mRNA:
- ERCC5, ERCC8, MLH1, XPA (PMID 25569846)
- IL1B (PMID 20886500)

Interactions in context:
- cypermethrin inhibits the reaction [[6-fluorotestosterone co-treated with Norgestrel] binds to and results in increased activity of AR.L protein] (PMID 33049310)
- cypermethrin binds to and results in increased activity of ESR1.L protein (PMID 33049310)
- cypermethrin binds to and results in increased activity of ESR2.L protein (PMID 33049310)
